ModelSEED biochemistry: EC 1.1.1 (part 10 of 21)

2397 reactions.

rxn36090 | alcohol dehydrogenase [NAD(P)+] | NADP + (2Z,6Z)-3,7,11-trimethyldodeca-2,6,10-trien-1-ol => NADPH + H+ + (11R)-dihydroartemisinic aldehyde | EC 1.1.1.71; MetaCyc ALCOHOL-DEHYDROGENASE-NADP+-RXN; also called alcohol dehydrogenase [NAD(P)]; alcohol:NAD(P)+ oxidoreductase; aldehyde reductase (NADPH/NADH); retinal reductase
rxn36091 | alcohol dehydrogenase [NAD(P)+] | NAD + (2Z,6Z)-3,7,11-trimethyldodeca-2,6,10-trien-1-ol => NADH + H+ + (11R)-dihydroartemisinic aldehyde | EC 1.1.1.71; MetaCyc ALCOHOL-DEHYDROGENASE-NADP+-RXN; also called alcohol dehydrogenase [NAD(P)]; alcohol:NAD(P)+ oxidoreductase; aldehyde reductase (NADPH/NADH); retinal reductase
rxn36092 | alcohol dehydrogenase [NAD(P)+] | NADP + (2E,6Z)-3,7,11-trimethyldodeca-2,6,10-trien-1-ol => NADPH + H+ + (11R)-dihydroartemisinic aldehyde | EC 1.1.1.71; MetaCyc ALCOHOL-DEHYDROGENASE-NADP+-RXN; also called alcohol dehydrogenase [NAD(P)]; alcohol:NAD(P)+ oxidoreductase; aldehyde reductase (NADPH/NADH); retinal reductase
rxn36093 | alcohol dehydrogenase [NAD(P)+] | NAD + (2E,6Z)-3,7,11-trimethyldodeca-2,6,10-trien-1-ol => NADH + H+ + (11R)-dihydroartemisinic aldehyde | EC 1.1.1.71; MetaCyc ALCOHOL-DEHYDROGENASE-NADP+-RXN; also called alcohol dehydrogenase [NAD(P)]; alcohol:NAD(P)+ oxidoreductase; aldehyde reductase (NADPH/NADH); retinal reductase
rxn36094 | alcohol dehydrogenase [NAD(P)+] | NADP + heptanol <=> NADPH + H+ + Heptanal | EC 1.1.1.71; dG'0 6.9 +/- 0.3 kcal/mol (eQuilibrator); MetaCyc ALCOHOL-DEHYDROGENASE-NADP+-RXN; Rhea 58400, 58401, 58402, 58403; also called alcohol dehydrogenase [NAD(P)]; alcohol:NAD(P)+ oxidoreductase; aldehyde reductase (NADPH/NADH); retinal reductase
rxn36095 | alcohol dehydrogenase [NAD(P)+] | NAD + heptanol <=> NADH + H+ + Heptanal | EC 1.1.1.71; dG'0 6.9 +/- 0.3 kcal/mol (eQuilibrator); MetaCyc ALCOHOL-DEHYDROGENASE-NADP+-RXN; also called alcohol dehydrogenase [NAD(P)]; alcohol:NAD(P)+ oxidoreductase; aldehyde reductase (NADPH/NADH); retinal reductase
rxn36096 | alcohol dehydrogenase [NAD(P)+] | NADP + 1-docosanol <=> NADPH + H+ + docosanal | EC 1.1.1.71; dG'0 6.9 +/- 0.3 kcal/mol (eQuilibrator); MetaCyc ALCOHOL-DEHYDROGENASE-NADP+-RXN; also called alcohol dehydrogenase [NAD(P)]; alcohol:NAD(P)+ oxidoreductase; aldehyde reductase (NADPH/NADH); retinal reductase
rxn36097 | alcohol dehydrogenase [NAD(P)+] | NAD + 1-docosanol <=> NADH + H+ + docosanal | EC 1.1.1.71; dG'0 6.9 +/- 0.3 kcal/mol (eQuilibrator); MetaCyc ALCOHOL-DEHYDROGENASE-NADP+-RXN; also called alcohol dehydrogenase [NAD(P)]; alcohol:NAD(P)+ oxidoreductase; aldehyde reductase (NADPH/NADH); retinal reductase
rxn36098 | alcohol dehydrogenase [NAD(P)+] | NAD + 8-Hydroxygeraniol <=> NADH + 3 H+ + 8-Oxogeranial | EC 1.1.1.71; dG'0 0.3 +/- 0.7 kcal/mol (eQuilibrator); MetaCyc ALCOHOL-DEHYDROGENASE-NADP+-RXN; also called alcohol dehydrogenase [NAD(P)]; alcohol:NAD(P)+ oxidoreductase; aldehyde reductase (NADPH/NADH); retinal reductase; not balanced as written (CI:2)
rxn36099 | alcohol dehydrogenase [NAD(P)+] | NADP + 1-Dodecanol <=> NADPH + H+ + Dodecanal | EC 1.1.1.71; dG'0 6.9 +/- 0.3 kcal/mol (eQuilibrator); MetaCyc ALCOHOL-DEHYDROGENASE-NADP+-RXN; Rhea 59448, 59449, 59450, 59451; also called alcohol dehydrogenase [NAD(P)]; alcohol:NAD(P)+ oxidoreductase; aldehyde reductase (NADPH/NADH); retinal reductase
rxn36100 | alcohol dehydrogenase [NAD(P)+] | NAD + 1-Dodecanol <=> NADH + H+ + Dodecanal | EC 1.1.1.71; dG'0 6.9 +/- 0.3 kcal/mol (eQuilibrator); MetaCyc ALCOHOL-DEHYDROGENASE-NADP+-RXN; also called alcohol dehydrogenase [NAD(P)]; alcohol:NAD(P)+ oxidoreductase; aldehyde reductase (NADPH/NADH); retinal reductase
rxn36101 | alcohol dehydrogenase [NAD(P)+] | NADP + 1-dotriacontanol <=> NADPH + H+ + dotriacontanal | EC 1.1.1.71; dG'0 6.9 +/- 0.3 kcal/mol (eQuilibrator); MetaCyc ALCOHOL-DEHYDROGENASE-NADP+-RXN; also called alcohol dehydrogenase [NAD(P)]; alcohol:NAD(P)+ oxidoreductase; aldehyde reductase (NADPH/NADH); retinal reductase
rxn36102 | alcohol dehydrogenase [NAD(P)+] | NAD + 1-dotriacontanol <=> NADH + H+ + dotriacontanal | EC 1.1.1.71; dG'0 6.9 +/- 0.3 kcal/mol (eQuilibrator); MetaCyc ALCOHOL-DEHYDROGENASE-NADP+-RXN; also called alcohol dehydrogenase [NAD(P)]; alcohol:NAD(P)+ oxidoreductase; aldehyde reductase (NADPH/NADH); retinal reductase
rxn36103 | alcohol dehydrogenase [NAD(P)+] | NADP + 1-eicosanol <=> NADPH + H+ + eicosanal | EC 1.1.1.71; dG'0 6.9 +/- 0.3 kcal/mol (eQuilibrator); MetaCyc ALCOHOL-DEHYDROGENASE-NADP+-RXN; also called alcohol dehydrogenase [NAD(P)]; alcohol:NAD(P)+ oxidoreductase; aldehyde reductase (NADPH/NADH); retinal reductase
rxn36104 | alcohol dehydrogenase [NAD(P)+] | NAD + 1-eicosanol <=> NADH + H+ + eicosanal | EC 1.1.1.71; dG'0 6.9 +/- 0.3 kcal/mol (eQuilibrator); MetaCyc ALCOHOL-DEHYDROGENASE-NADP+-RXN; also called alcohol dehydrogenase [NAD(P)]; alcohol:NAD(P)+ oxidoreductase; aldehyde reductase (NADPH/NADH); retinal reductase
rxn36105 | alcohol dehydrogenase [NAD(P)+] | NADP + 1-eicosanol => NADPH + 11 H+ + Abietal | EC 1.1.1.71; MetaCyc ALCOHOL-DEHYDROGENASE-NADP+-RXN; also called alcohol dehydrogenase [NAD(P)]; alcohol:NAD(P)+ oxidoreductase; aldehyde reductase (NADPH/NADH); retinal reductase; not balanced as written (CI:10)
rxn36106 | alcohol dehydrogenase [NAD(P)+] | NAD + 1-eicosanol => NADH + 11 H+ + Abietal | EC 1.1.1.71; MetaCyc ALCOHOL-DEHYDROGENASE-NADP+-RXN; also called alcohol dehydrogenase [NAD(P)]; alcohol:NAD(P)+ oxidoreductase; aldehyde reductase (NADPH/NADH); retinal reductase; not balanced as written (CI:10)
rxn36107 | alcohol dehydrogenase [NAD(P)+] | NADP + 1-eicosanol => NADPH + 11 H+ + levopimaradienal | EC 1.1.1.71; MetaCyc ALCOHOL-DEHYDROGENASE-NADP+-RXN; also called alcohol dehydrogenase [NAD(P)]; alcohol:NAD(P)+ oxidoreductase; aldehyde reductase (NADPH/NADH); retinal reductase; not balanced as written (CI:10)
rxn36108 | alcohol dehydrogenase [NAD(P)+] | NAD + 1-eicosanol => NADH + 11 H+ + levopimaradienal | EC 1.1.1.71; MetaCyc ALCOHOL-DEHYDROGENASE-NADP+-RXN; also called alcohol dehydrogenase [NAD(P)]; alcohol:NAD(P)+ oxidoreductase; aldehyde reductase (NADPH/NADH); retinal reductase; not balanced as written (CI:10)
rxn36109 | alcohol dehydrogenase [NAD(P)+] | NADP + 1-eicosanol => NADPH + 11 H+ + neoabietadienal | EC 1.1.1.71; MetaCyc ALCOHOL-DEHYDROGENASE-NADP+-RXN; also called alcohol dehydrogenase [NAD(P)]; alcohol:NAD(P)+ oxidoreductase; aldehyde reductase (NADPH/NADH); retinal reductase; not balanced as written (CI:10)
rxn36110 | alcohol dehydrogenase [NAD(P)+] | NAD + 1-eicosanol => NADH + 11 H+ + neoabietadienal | EC 1.1.1.71; MetaCyc ALCOHOL-DEHYDROGENASE-NADP+-RXN; also called alcohol dehydrogenase [NAD(P)]; alcohol:NAD(P)+ oxidoreductase; aldehyde reductase (NADPH/NADH); retinal reductase; not balanced as written (CI:10)
rxn36111 | alcohol dehydrogenase [NAD(P)+] | NADP + 1-eicosanol => NADPH + 11 H+ + Palustradienal | EC 1.1.1.71; MetaCyc ALCOHOL-DEHYDROGENASE-NADP+-RXN; also called alcohol dehydrogenase [NAD(P)]; alcohol:NAD(P)+ oxidoreductase; aldehyde reductase (NADPH/NADH); retinal reductase; not balanced as written (CI:10)
rxn36112 | alcohol dehydrogenase [NAD(P)+] | NAD + 1-eicosanol => NADH + 11 H+ + Palustradienal | EC 1.1.1.71; MetaCyc ALCOHOL-DEHYDROGENASE-NADP+-RXN; also called alcohol dehydrogenase [NAD(P)]; alcohol:NAD(P)+ oxidoreductase; aldehyde reductase (NADPH/NADH); retinal reductase; not balanced as written (CI:10)
rxn36113 | alcohol dehydrogenase [NAD(P)+] | NADP + 1-eicosanol => NADPH + 13 H+ + dehydroabietadienal | EC 1.1.1.71; MetaCyc ALCOHOL-DEHYDROGENASE-NADP+-RXN; also called alcohol dehydrogenase [NAD(P)]; alcohol:NAD(P)+ oxidoreductase; aldehyde reductase (NADPH/NADH); retinal reductase; not balanced as written (CI:12)
rxn36114 | alcohol dehydrogenase [NAD(P)+] | NAD + 1-eicosanol => NADH + 13 H+ + dehydroabietadienal | EC 1.1.1.71; MetaCyc ALCOHOL-DEHYDROGENASE-NADP+-RXN; also called alcohol dehydrogenase [NAD(P)]; alcohol:NAD(P)+ oxidoreductase; aldehyde reductase (NADPH/NADH); retinal reductase; not balanced as written (CI:12)
rxn36115 | alcohol dehydrogenase [NAD(P)+] | NADP + 1-eicosanol => NADPH + 11 H+ + Isopimaradienal | EC 1.1.1.71; MetaCyc ALCOHOL-DEHYDROGENASE-NADP+-RXN; also called alcohol dehydrogenase [NAD(P)]; alcohol:NAD(P)+ oxidoreductase; aldehyde reductase (NADPH/NADH); retinal reductase; not balanced as written (CI:10)
rxn36116 | alcohol dehydrogenase [NAD(P)+] | NAD + 1-eicosanol => NADH + 11 H+ + Isopimaradienal | EC 1.1.1.71; MetaCyc ALCOHOL-DEHYDROGENASE-NADP+-RXN; also called alcohol dehydrogenase [NAD(P)]; alcohol:NAD(P)+ oxidoreductase; aldehyde reductase (NADPH/NADH); retinal reductase; not balanced as written (CI:10)
rxn36117 | alcohol dehydrogenase [NAD(P)+] | NADP + 1-Hexacosanol <=> NADPH + H+ + hexacosanal | EC 1.1.1.71; dG'0 6.9 +/- 0.3 kcal/mol (eQuilibrator); MetaCyc ALCOHOL-DEHYDROGENASE-NADP+-RXN; also called alcohol dehydrogenase [NAD(P)]; alcohol:NAD(P)+ oxidoreductase; aldehyde reductase (NADPH/NADH); retinal reductase
rxn36118 | alcohol dehydrogenase [NAD(P)+] | NAD + 1-Hexacosanol <=> NADH + H+ + hexacosanal | EC 1.1.1.71; dG'0 6.9 +/- 0.3 kcal/mol (eQuilibrator); MetaCyc ALCOHOL-DEHYDROGENASE-NADP+-RXN; also called alcohol dehydrogenase [NAD(P)]; alcohol:NAD(P)+ oxidoreductase; aldehyde reductase (NADPH/NADH); retinal reductase
rxn36119 | alcohol dehydrogenase [NAD(P)+] | NADP + 1-Hexacosanol <=> NADPH + 3 H+ + 20-hexacosenal | EC 1.1.1.71; dG'0 8.9 +/- 0.8 kcal/mol (eQuilibrator); MetaCyc ALCOHOL-DEHYDROGENASE-NADP+-RXN; also called alcohol dehydrogenase [NAD(P)]; alcohol:NAD(P)+ oxidoreductase; aldehyde reductase (NADPH/NADH); retinal reductase; not balanced as written (CI:2)
rxn36120 | alcohol dehydrogenase [NAD(P)+] | NAD + 1-Hexacosanol <=> NADH + 3 H+ + 20-hexacosenal | EC 1.1.1.71; dG'0 8.9 +/- 0.8 kcal/mol (eQuilibrator); MetaCyc ALCOHOL-DEHYDROGENASE-NADP+-RXN; also called alcohol dehydrogenase [NAD(P)]; alcohol:NAD(P)+ oxidoreductase; aldehyde reductase (NADPH/NADH); retinal reductase; not balanced as written (CI:2)
rxn36121 | alcohol dehydrogenase [NAD(P)+] | NADP + 1-Hexacosanol <=> NADPH + 3 H+ + 5-hexacosenal | EC 1.1.1.71; dG'0 8.9 +/- 0.8 kcal/mol (eQuilibrator); MetaCyc ALCOHOL-DEHYDROGENASE-NADP+-RXN; also called alcohol dehydrogenase [NAD(P)]; alcohol:NAD(P)+ oxidoreductase; aldehyde reductase (NADPH/NADH); retinal reductase; not balanced as written (CI:2)
rxn36122 | alcohol dehydrogenase [NAD(P)+] | NAD + 1-Hexacosanol <=> NADH + 3 H+ + 5-hexacosenal | EC 1.1.1.71; dG'0 8.9 +/- 0.8 kcal/mol (eQuilibrator); MetaCyc ALCOHOL-DEHYDROGENASE-NADP+-RXN; also called alcohol dehydrogenase [NAD(P)]; alcohol:NAD(P)+ oxidoreductase; aldehyde reductase (NADPH/NADH); retinal reductase; not balanced as written (CI:2)
rxn36123 | alcohol dehydrogenase [NAD(P)+] | NADP + 1-Hexacosanol <=> NADPH + 5 H+ + 17,20-hexacosadienal | EC 1.1.1.71; MetaCyc ALCOHOL-DEHYDROGENASE-NADP+-RXN; also called alcohol dehydrogenase [NAD(P)]; alcohol:NAD(P)+ oxidoreductase; aldehyde reductase (NADPH/NADH); retinal reductase; not balanced as written (CI:4)
rxn36124 | alcohol dehydrogenase [NAD(P)+] | NAD + 1-Hexacosanol <=> NADH + 5 H+ + 17,20-hexacosadienal | EC 1.1.1.71; MetaCyc ALCOHOL-DEHYDROGENASE-NADP+-RXN; also called alcohol dehydrogenase [NAD(P)]; alcohol:NAD(P)+ oxidoreductase; aldehyde reductase (NADPH/NADH); retinal reductase; not balanced as written (CI:4)
rxn36125 | alcohol dehydrogenase [NAD(P)+] | NADP + Octacosanol <=> NADPH + H+ + octacosanal | EC 1.1.1.71; dG'0 6.9 +/- 0.3 kcal/mol (eQuilibrator); MetaCyc ALCOHOL-DEHYDROGENASE-NADP+-RXN; also called alcohol dehydrogenase [NAD(P)]; alcohol:NAD(P)+ oxidoreductase; aldehyde reductase (NADPH/NADH); retinal reductase
rxn36126 | alcohol dehydrogenase [NAD(P)+] | NAD + Octacosanol <=> NADH + H+ + octacosanal | EC 1.1.1.71; dG'0 6.9 +/- 0.3 kcal/mol (eQuilibrator); MetaCyc ALCOHOL-DEHYDROGENASE-NADP+-RXN; also called alcohol dehydrogenase [NAD(P)]; alcohol:NAD(P)+ oxidoreductase; aldehyde reductase (NADPH/NADH); retinal reductase
rxn36127 | alcohol dehydrogenase [NAD(P)+] | NADP + Octacosanol <=> NADPH + 3 H+ + 5-octacosenal | EC 1.1.1.71; dG'0 8.9 +/- 0.8 kcal/mol (eQuilibrator); MetaCyc ALCOHOL-DEHYDROGENASE-NADP+-RXN; also called alcohol dehydrogenase [NAD(P)]; alcohol:NAD(P)+ oxidoreductase; aldehyde reductase (NADPH/NADH); retinal reductase; not balanced as written (CI:2)
rxn36128 | alcohol dehydrogenase [NAD(P)+] | NAD + Octacosanol <=> NADH + 3 H+ + 5-octacosenal | EC 1.1.1.71; dG'0 8.9 +/- 0.8 kcal/mol (eQuilibrator); MetaCyc ALCOHOL-DEHYDROGENASE-NADP+-RXN; also called alcohol dehydrogenase [NAD(P)]; alcohol:NAD(P)+ oxidoreductase; aldehyde reductase (NADPH/NADH); retinal reductase; not balanced as written (CI:2)
rxn36129 | alcohol dehydrogenase [NAD(P)+] | NADP + Octacosanol <=> NADPH + 3 H+ + 19-octacosenal | EC 1.1.1.71; dG'0 8.9 +/- 0.8 kcal/mol (eQuilibrator); MetaCyc ALCOHOL-DEHYDROGENASE-NADP+-RXN; also called alcohol dehydrogenase [NAD(P)]; alcohol:NAD(P)+ oxidoreductase; aldehyde reductase (NADPH/NADH); retinal reductase; not balanced as written (CI:2)
rxn36130 | alcohol dehydrogenase [NAD(P)+] | NAD + Octacosanol <=> NADH + 3 H+ + 19-octacosenal | EC 1.1.1.71; dG'0 8.9 +/- 0.8 kcal/mol (eQuilibrator); MetaCyc ALCOHOL-DEHYDROGENASE-NADP+-RXN; also called alcohol dehydrogenase [NAD(P)]; alcohol:NAD(P)+ oxidoreductase; aldehyde reductase (NADPH/NADH); retinal reductase; not balanced as written (CI:2)
rxn36131 | alcohol dehydrogenase [NAD(P)+] | NADP + Octacosanol <=> NADPH + 5 H+ + 19,22-octacosadienal | EC 1.1.1.71; MetaCyc ALCOHOL-DEHYDROGENASE-NADP+-RXN; also called alcohol dehydrogenase [NAD(P)]; alcohol:NAD(P)+ oxidoreductase; aldehyde reductase (NADPH/NADH); retinal reductase; not balanced as written (CI:4)
rxn36132 | alcohol dehydrogenase [NAD(P)+] | NAD + Octacosanol <=> NADH + 5 H+ + 19,22-octacosadienal | EC 1.1.1.71; MetaCyc ALCOHOL-DEHYDROGENASE-NADP+-RXN; also called alcohol dehydrogenase [NAD(P)]; alcohol:NAD(P)+ oxidoreductase; aldehyde reductase (NADPH/NADH); retinal reductase; not balanced as written (CI:4)
rxn36133 | alcohol dehydrogenase [NAD(P)+] | NADP + Octacosanol <=> NADPH + 5 H+ + 16,19-octacosadienal | EC 1.1.1.71; MetaCyc ALCOHOL-DEHYDROGENASE-NADP+-RXN; also called alcohol dehydrogenase [NAD(P)]; alcohol:NAD(P)+ oxidoreductase; aldehyde reductase (NADPH/NADH); retinal reductase; not balanced as written (CI:4)
rxn36134 | alcohol dehydrogenase [NAD(P)+] | NAD + Octacosanol <=> NADH + 5 H+ + 16,19-octacosadienal | EC 1.1.1.71; MetaCyc ALCOHOL-DEHYDROGENASE-NADP+-RXN; also called alcohol dehydrogenase [NAD(P)]; alcohol:NAD(P)+ oxidoreductase; aldehyde reductase (NADPH/NADH); retinal reductase; not balanced as written (CI:4)
rxn36135 | alcohol dehydrogenase [NAD(P)+] | NADP + 1-tetracosanol <=> NADPH + H+ + tetracosanal | EC 1.1.1.71; dG'0 6.9 +/- 0.3 kcal/mol (eQuilibrator); MetaCyc ALCOHOL-DEHYDROGENASE-NADP+-RXN; also called alcohol dehydrogenase [NAD(P)]; alcohol:NAD(P)+ oxidoreductase; aldehyde reductase (NADPH/NADH); retinal reductase
rxn36136 | alcohol dehydrogenase [NAD(P)+] | NAD + 1-tetracosanol <=> NADH + H+ + tetracosanal | EC 1.1.1.71; dG'0 6.9 +/- 0.3 kcal/mol (eQuilibrator); MetaCyc ALCOHOL-DEHYDROGENASE-NADP+-RXN; also called alcohol dehydrogenase [NAD(P)]; alcohol:NAD(P)+ oxidoreductase; aldehyde reductase (NADPH/NADH); retinal reductase
rxn36137 | alcohol dehydrogenase [NAD(P)+] | NADP + 1-tetradecanol <=> NADPH + H+ + tetradecanal | EC 1.1.1.71; dG'0 6.9 +/- 0.3 kcal/mol (eQuilibrator); MetaCyc ALCOHOL-DEHYDROGENASE-NADP+-RXN; Rhea 59456, 59457, 59458, 59459; also called alcohol dehydrogenase [NAD(P)]; alcohol:NAD(P)+ oxidoreductase; aldehyde reductase (NADPH/NADH); retinal reductase
rxn36138 | alcohol dehydrogenase [NAD(P)+] | NAD + 1-tetradecanol <=> NADH + H+ + tetradecanal | EC 1.1.1.71; dG'0 6.9 +/- 0.3 kcal/mol (eQuilibrator); MetaCyc ALCOHOL-DEHYDROGENASE-NADP+-RXN; also called alcohol dehydrogenase [NAD(P)]; alcohol:NAD(P)+ oxidoreductase; aldehyde reductase (NADPH/NADH); retinal reductase
rxn36139 | alcohol dehydrogenase [NAD(P)+] | NADP + 1-tetratriacontanol <=> NADPH + H+ + tetratriacontanal | EC 1.1.1.71; dG'0 6.9 +/- 0.3 kcal/mol (eQuilibrator); MetaCyc ALCOHOL-DEHYDROGENASE-NADP+-RXN; also called alcohol dehydrogenase [NAD(P)]; alcohol:NAD(P)+ oxidoreductase; aldehyde reductase (NADPH/NADH); retinal reductase
rxn36140 | alcohol dehydrogenase [NAD(P)+] | NAD + 1-tetratriacontanol <=> NADH + H+ + tetratriacontanal | EC 1.1.1.71; dG'0 6.9 +/- 0.3 kcal/mol (eQuilibrator); MetaCyc ALCOHOL-DEHYDROGENASE-NADP+-RXN; also called alcohol dehydrogenase [NAD(P)]; alcohol:NAD(P)+ oxidoreductase; aldehyde reductase (NADPH/NADH); retinal reductase
rxn36141 | alcohol dehydrogenase [NAD(P)+] | NADP + 1-Triacontanol <=> NADPH + H+ + triacontanal | EC 1.1.1.71; dG'0 6.9 +/- 0.3 kcal/mol (eQuilibrator); MetaCyc ALCOHOL-DEHYDROGENASE-NADP+-RXN; also called alcohol dehydrogenase [NAD(P)]; alcohol:NAD(P)+ oxidoreductase; aldehyde reductase (NADPH/NADH); retinal reductase
rxn36142 | alcohol dehydrogenase [NAD(P)+] | NAD + 1-Triacontanol <=> NADH + H+ + triacontanal | EC 1.1.1.71; dG'0 6.9 +/- 0.3 kcal/mol (eQuilibrator); MetaCyc ALCOHOL-DEHYDROGENASE-NADP+-RXN; also called alcohol dehydrogenase [NAD(P)]; alcohol:NAD(P)+ oxidoreductase; aldehyde reductase (NADPH/NADH); retinal reductase
rxn36143 | alcohol dehydrogenase [NAD(P)+] | NADP + 1-Triacontanol <=> NADPH + 5 H+ + 21,24-triacontadienal | EC 1.1.1.71; MetaCyc ALCOHOL-DEHYDROGENASE-NADP+-RXN; also called alcohol dehydrogenase [NAD(P)]; alcohol:NAD(P)+ oxidoreductase; aldehyde reductase (NADPH/NADH); retinal reductase; not balanced as written (CI:4)
rxn36144 | alcohol dehydrogenase [NAD(P)+] | NAD + 1-Triacontanol <=> NADH + 5 H+ + 21,24-triacontadienal | EC 1.1.1.71; MetaCyc ALCOHOL-DEHYDROGENASE-NADP+-RXN; also called alcohol dehydrogenase [NAD(P)]; alcohol:NAD(P)+ oxidoreductase; aldehyde reductase (NADPH/NADH); retinal reductase; not balanced as written (CI:4)
rxn36145 | alcohol dehydrogenase [NAD(P)+] | NADP + 1-Triacontanol <=> NADPH + 3 H+ + 5-triacontenal | EC 1.1.1.71; dG'0 8.9 +/- 0.8 kcal/mol (eQuilibrator); MetaCyc ALCOHOL-DEHYDROGENASE-NADP+-RXN; also called alcohol dehydrogenase [NAD(P)]; alcohol:NAD(P)+ oxidoreductase; aldehyde reductase (NADPH/NADH); retinal reductase; not balanced as written (CI:2)
rxn36146 | alcohol dehydrogenase [NAD(P)+] | NAD + 1-Triacontanol <=> NADH + 3 H+ + 5-triacontenal | EC 1.1.1.71; dG'0 8.9 +/- 0.8 kcal/mol (eQuilibrator); MetaCyc ALCOHOL-DEHYDROGENASE-NADP+-RXN; also called alcohol dehydrogenase [NAD(P)]; alcohol:NAD(P)+ oxidoreductase; aldehyde reductase (NADPH/NADH); retinal reductase; not balanced as written (CI:2)
rxn36147 | alcohol dehydrogenase [NAD(P)+] | NADP + 1-Triacontanol <=> NADPH + 3 H+ + 16-triacontenal | EC 1.1.1.71; dG'0 8.9 +/- 0.8 kcal/mol (eQuilibrator); MetaCyc ALCOHOL-DEHYDROGENASE-NADP+-RXN; also called alcohol dehydrogenase [NAD(P)]; alcohol:NAD(P)+ oxidoreductase; aldehyde reductase (NADPH/NADH); retinal reductase; not balanced as written (CI:2)
rxn36148 | alcohol dehydrogenase [NAD(P)+] | NAD + 1-Triacontanol <=> NADH + 3 H+ + 16-triacontenal | EC 1.1.1.71; dG'0 8.9 +/- 0.8 kcal/mol (eQuilibrator); MetaCyc ALCOHOL-DEHYDROGENASE-NADP+-RXN; also called alcohol dehydrogenase [NAD(P)]; alcohol:NAD(P)+ oxidoreductase; aldehyde reductase (NADPH/NADH); retinal reductase; not balanced as written (CI:2)
rxn36149 | alcohol dehydrogenase [NAD(P)+] | NADPH + eicosanal => NADP + 9 H+ + Abietol | EC 1.1.1.71; MetaCyc ALCOHOL-DEHYDROGENASE-NADP+-RXN; also called alcohol dehydrogenase [NAD(P)]; alcohol:NAD(P)+ oxidoreductase; aldehyde reductase (NADPH/NADH); retinal reductase; not balanced as written (CI:-10)
rxn36150 | alcohol dehydrogenase [NAD(P)+] | NADH + eicosanal => NAD + 9 H+ + Abietol | EC 1.1.1.71; MetaCyc ALCOHOL-DEHYDROGENASE-NADP+-RXN; also called alcohol dehydrogenase [NAD(P)]; alcohol:NAD(P)+ oxidoreductase; aldehyde reductase (NADPH/NADH); retinal reductase; not balanced as written (CI:-10)
rxn36151 | alcohol dehydrogenase [NAD(P)+] | NADPH + eicosanal => NADP + 9 H+ + levopimaradienol | EC 1.1.1.71; MetaCyc ALCOHOL-DEHYDROGENASE-NADP+-RXN; also called alcohol dehydrogenase [NAD(P)]; alcohol:NAD(P)+ oxidoreductase; aldehyde reductase (NADPH/NADH); retinal reductase; not balanced as written (CI:-10)
rxn36152 | alcohol dehydrogenase [NAD(P)+] | NADH + eicosanal => NAD + 9 H+ + levopimaradienol | EC 1.1.1.71; MetaCyc ALCOHOL-DEHYDROGENASE-NADP+-RXN; also called alcohol dehydrogenase [NAD(P)]; alcohol:NAD(P)+ oxidoreductase; aldehyde reductase (NADPH/NADH); retinal reductase; not balanced as written (CI:-10)
rxn36153 | alcohol dehydrogenase [NAD(P)+] | NADPH + eicosanal => NADP + 9 H+ + neoabietadienol | EC 1.1.1.71; MetaCyc ALCOHOL-DEHYDROGENASE-NADP+-RXN; also called alcohol dehydrogenase [NAD(P)]; alcohol:NAD(P)+ oxidoreductase; aldehyde reductase (NADPH/NADH); retinal reductase; not balanced as written (CI:-10)
rxn36154 | alcohol dehydrogenase [NAD(P)+] | NADH + eicosanal => NAD + 9 H+ + neoabietadienol | EC 1.1.1.71; MetaCyc ALCOHOL-DEHYDROGENASE-NADP+-RXN; also called alcohol dehydrogenase [NAD(P)]; alcohol:NAD(P)+ oxidoreductase; aldehyde reductase (NADPH/NADH); retinal reductase; not balanced as written (CI:-10)
rxn36155 | alcohol dehydrogenase [NAD(P)+] | NADPH + eicosanal => NADP + 9 H+ + Palustradienol | EC 1.1.1.71; MetaCyc ALCOHOL-DEHYDROGENASE-NADP+-RXN; also called alcohol dehydrogenase [NAD(P)]; alcohol:NAD(P)+ oxidoreductase; aldehyde reductase (NADPH/NADH); retinal reductase; not balanced as written (CI:-10)
rxn36156 | alcohol dehydrogenase [NAD(P)+] | NADH + eicosanal => NAD + 9 H+ + Palustradienol | EC 1.1.1.71; MetaCyc ALCOHOL-DEHYDROGENASE-NADP+-RXN; also called alcohol dehydrogenase [NAD(P)]; alcohol:NAD(P)+ oxidoreductase; aldehyde reductase (NADPH/NADH); retinal reductase; not balanced as written (CI:-10)
rxn36157 | alcohol dehydrogenase [NAD(P)+] | NADPH + eicosanal => NADP + 11 H+ + dehydroabietadienol | EC 1.1.1.71; MetaCyc ALCOHOL-DEHYDROGENASE-NADP+-RXN; also called alcohol dehydrogenase [NAD(P)]; alcohol:NAD(P)+ oxidoreductase; aldehyde reductase (NADPH/NADH); retinal reductase; not balanced as written (CI:-12)
rxn36158 | alcohol dehydrogenase [NAD(P)+] | NADH + eicosanal => NAD + 11 H+ + dehydroabietadienol | EC 1.1.1.71; MetaCyc ALCOHOL-DEHYDROGENASE-NADP+-RXN; also called alcohol dehydrogenase [NAD(P)]; alcohol:NAD(P)+ oxidoreductase; aldehyde reductase (NADPH/NADH); retinal reductase; not balanced as written (CI:-12)
rxn36159 | alcohol dehydrogenase [NAD(P)+] | NADPH + eicosanal => NADP + 9 H+ + Isopimaradienol | EC 1.1.1.71; MetaCyc ALCOHOL-DEHYDROGENASE-NADP+-RXN; also called alcohol dehydrogenase [NAD(P)]; alcohol:NAD(P)+ oxidoreductase; aldehyde reductase (NADPH/NADH); retinal reductase; not balanced as written (CI:-10)
rxn36160 | alcohol dehydrogenase [NAD(P)+] | NADH + eicosanal => NAD + 9 H+ + Isopimaradienol | EC 1.1.1.71; MetaCyc ALCOHOL-DEHYDROGENASE-NADP+-RXN; also called alcohol dehydrogenase [NAD(P)]; alcohol:NAD(P)+ oxidoreductase; aldehyde reductase (NADPH/NADH); retinal reductase; not balanced as written (CI:-10)
rxn36161 | alcohol dehydrogenase [NAD(P)+] | NADP + H+ + Nerol <=> NADPH + (S)-(-)-Citronellal | EC 1.1.1.71; dG'0 5.7 +/- 0.5 kcal/mol (eQuilibrator); MetaCyc ALCOHOL-DEHYDROGENASE-NADP+-RXN; also called alcohol dehydrogenase [NAD(P)]; alcohol:NAD(P)+ oxidoreductase; aldehyde reductase (NADPH/NADH); retinal reductase; not balanced as written (CI:-2)
rxn36162 | alcohol dehydrogenase [NAD(P)+] | NAD + H+ + Nerol <=> NADH + (S)-(-)-Citronellal | EC 1.1.1.71; dG'0 5.7 +/- 0.5 kcal/mol (eQuilibrator); MetaCyc ALCOHOL-DEHYDROGENASE-NADP+-RXN; also called alcohol dehydrogenase [NAD(P)]; alcohol:NAD(P)+ oxidoreductase; aldehyde reductase (NADPH/NADH); retinal reductase; not balanced as written (CI:-2)
rxn36163 | alcohol dehydrogenase [NAD(P)+] | NADP + 3 H+ + Nerol <=> NADPH + Decanal | EC 1.1.1.71; MetaCyc ALCOHOL-DEHYDROGENASE-NADP+-RXN; also called alcohol dehydrogenase [NAD(P)]; alcohol:NAD(P)+ oxidoreductase; aldehyde reductase (NADPH/NADH); retinal reductase; not balanced as written (CI:-4)
rxn36164 | alcohol dehydrogenase [NAD(P)+] | NAD + 3 H+ + Nerol <=> NADH + Decanal | EC 1.1.1.71; MetaCyc ALCOHOL-DEHYDROGENASE-NADP+-RXN; also called alcohol dehydrogenase [NAD(P)]; alcohol:NAD(P)+ oxidoreductase; aldehyde reductase (NADPH/NADH); retinal reductase; not balanced as written (CI:-4)
rxn36165 | alcohol dehydrogenase [NAD(P)+] | NADP + Nerol <=> NADPH + H+ + Geranial | EC 1.1.1.71; dG'0 6.9 +/- 0.3 kcal/mol (eQuilibrator); MetaCyc ALCOHOL-DEHYDROGENASE-NADP+-RXN; also called alcohol dehydrogenase [NAD(P)]; alcohol:NAD(P)+ oxidoreductase; aldehyde reductase (NADPH/NADH); retinal reductase
rxn36166 | alcohol dehydrogenase [NAD(P)+] | NAD + Nerol <=> NADH + H+ + Geranial | EC 1.1.1.71; dG'0 6.9 +/- 0.3 kcal/mol (eQuilibrator); MetaCyc ALCOHOL-DEHYDROGENASE-NADP+-RXN; also called alcohol dehydrogenase [NAD(P)]; alcohol:NAD(P)+ oxidoreductase; aldehyde reductase (NADPH/NADH); retinal reductase
rxn36167 | alcohol dehydrogenase [NAD(P)+] | NADP + 10-hydroxynerol <=> NADPH + 3 H+ + 8-Oxogeranial | EC 1.1.1.71; dG'0 0.3 +/- 0.7 kcal/mol (eQuilibrator); MetaCyc ALCOHOL-DEHYDROGENASE-NADP+-RXN; also called alcohol dehydrogenase [NAD(P)]; alcohol:NAD(P)+ oxidoreductase; aldehyde reductase (NADPH/NADH); retinal reductase; not balanced as written (CI:2)
rxn36168 | alcohol dehydrogenase [NAD(P)+] | NAD + 10-hydroxynerol <=> NADH + 3 H+ + 8-Oxogeranial | EC 1.1.1.71; dG'0 0.3 +/- 0.7 kcal/mol (eQuilibrator); MetaCyc ALCOHOL-DEHYDROGENASE-NADP+-RXN; also called alcohol dehydrogenase [NAD(P)]; alcohol:NAD(P)+ oxidoreductase; aldehyde reductase (NADPH/NADH); retinal reductase; not balanced as written (CI:2)
rxn36169 | alcohol dehydrogenase [NAD(P)+] | NAD + (-)-Citronellol <=> NADH + H+ + (S)-(-)-Citronellal | EC 1.1.1.71; dG'0 6.9 +/- 0.3 kcal/mol (eQuilibrator); KEGG R10126; MetaCyc ALCOHOL-DEHYDROGENASE-NADP+-RXN; Rhea 60676, 60677, 60678, 60679; also called alcohol dehydrogenase [NAD(P)]; alcohol:NAD(P)+ oxidoreductase; aldehyde reductase (NADPH/NADH); retinal reductase
rxn36170 | alcohol dehydrogenase [NAD(P)+] | NADP + H+ + (-)-Citronellol <=> NADPH + Decanal | EC 1.1.1.71; dG'0 4.7 +/- 0.7 kcal/mol (eQuilibrator); MetaCyc ALCOHOL-DEHYDROGENASE-NADP+-RXN; also called alcohol dehydrogenase [NAD(P)]; alcohol:NAD(P)+ oxidoreductase; aldehyde reductase (NADPH/NADH); retinal reductase; not balanced as written (CI:-2)
rxn36171 | alcohol dehydrogenase [NAD(P)+] | NAD + H+ + (-)-Citronellol <=> NADH + Decanal | EC 1.1.1.71; dG'0 4.7 +/- 0.7 kcal/mol (eQuilibrator); MetaCyc ALCOHOL-DEHYDROGENASE-NADP+-RXN; also called alcohol dehydrogenase [NAD(P)]; alcohol:NAD(P)+ oxidoreductase; aldehyde reductase (NADPH/NADH); retinal reductase; not balanced as written (CI:-2)
rxn36172 | alcohol dehydrogenase [NAD(P)+] | NADP + (-)-Citronellol <=> NADPH + 3 H+ + Geranial | EC 1.1.1.71; MetaCyc ALCOHOL-DEHYDROGENASE-NADP+-RXN; also called alcohol dehydrogenase [NAD(P)]; alcohol:NAD(P)+ oxidoreductase; aldehyde reductase (NADPH/NADH); retinal reductase; not balanced as written (CI:2)
rxn36173 | alcohol dehydrogenase [NAD(P)+] | NAD + (-)-Citronellol <=> NADH + 3 H+ + Geranial | EC 1.1.1.71; MetaCyc ALCOHOL-DEHYDROGENASE-NADP+-RXN; also called alcohol dehydrogenase [NAD(P)]; alcohol:NAD(P)+ oxidoreductase; aldehyde reductase (NADPH/NADH); retinal reductase; not balanced as written (CI:2)
rxn36174 | alcohol dehydrogenase [NAD(P)+] | NADP + 3 H+ + hotrienol <=> NADPH + (S)-(-)-Citronellal | EC 1.1.1.71; MetaCyc ALCOHOL-DEHYDROGENASE-NADP+-RXN; also called alcohol dehydrogenase [NAD(P)]; alcohol:NAD(P)+ oxidoreductase; aldehyde reductase (NADPH/NADH); retinal reductase; not balanced as written (CI:-4)
rxn36175 | alcohol dehydrogenase [NAD(P)+] | NAD + 3 H+ + hotrienol <=> NADH + (S)-(-)-Citronellal | EC 1.1.1.71; MetaCyc ALCOHOL-DEHYDROGENASE-NADP+-RXN; also called alcohol dehydrogenase [NAD(P)]; alcohol:NAD(P)+ oxidoreductase; aldehyde reductase (NADPH/NADH); retinal reductase; not balanced as written (CI:-4)
rxn36176 | alcohol dehydrogenase [NAD(P)+] | NADP + 5 H+ + hotrienol <=> NADPH + Decanal | EC 1.1.1.71; MetaCyc ALCOHOL-DEHYDROGENASE-NADP+-RXN; also called alcohol dehydrogenase [NAD(P)]; alcohol:NAD(P)+ oxidoreductase; aldehyde reductase (NADPH/NADH); retinal reductase; not balanced as written (CI:-6)
rxn36177 | alcohol dehydrogenase [NAD(P)+] | NAD + 5 H+ + hotrienol <=> NADH + Decanal | EC 1.1.1.71; MetaCyc ALCOHOL-DEHYDROGENASE-NADP+-RXN; also called alcohol dehydrogenase [NAD(P)]; alcohol:NAD(P)+ oxidoreductase; aldehyde reductase (NADPH/NADH); retinal reductase; not balanced as written (CI:-6)
rxn36178 | alcohol dehydrogenase [NAD(P)+] | NADP + H+ + hotrienol <=> NADPH + Geranial | EC 1.1.1.71; MetaCyc ALCOHOL-DEHYDROGENASE-NADP+-RXN; also called alcohol dehydrogenase [NAD(P)]; alcohol:NAD(P)+ oxidoreductase; aldehyde reductase (NADPH/NADH); retinal reductase; not balanced as written (CI:-2)
rxn36179 | alcohol dehydrogenase [NAD(P)+] | NAD + H+ + hotrienol <=> NADH + Geranial | EC 1.1.1.71; MetaCyc ALCOHOL-DEHYDROGENASE-NADP+-RXN; also called alcohol dehydrogenase [NAD(P)]; alcohol:NAD(P)+ oxidoreductase; aldehyde reductase (NADPH/NADH); retinal reductase; not balanced as written (CI:-2)
rxn36180 | alcohol dehydrogenase [NAD(P)+] | NADPH + (S)-(-)-Citronellal => NADP + 3 H+ + (+)-cis-verbenol | EC 1.1.1.71; MetaCyc ALCOHOL-DEHYDROGENASE-NADP+-RXN; also called alcohol dehydrogenase [NAD(P)]; alcohol:NAD(P)+ oxidoreductase; aldehyde reductase (NADPH/NADH); retinal reductase; not balanced as written (CI:-4)
rxn36181 | alcohol dehydrogenase [NAD(P)+] | NADH + (S)-(-)-Citronellal => NAD + 3 H+ + (+)-cis-verbenol | EC 1.1.1.71; MetaCyc ALCOHOL-DEHYDROGENASE-NADP+-RXN; also called alcohol dehydrogenase [NAD(P)]; alcohol:NAD(P)+ oxidoreductase; aldehyde reductase (NADPH/NADH); retinal reductase; not balanced as written (CI:-4)
rxn36182 | alcohol dehydrogenase [NAD(P)+] | NADPH + (S)-(-)-Citronellal => NADP + 3 H+ + (+)-trans-verbenol | EC 1.1.1.71; MetaCyc ALCOHOL-DEHYDROGENASE-NADP+-RXN; also called alcohol dehydrogenase [NAD(P)]; alcohol:NAD(P)+ oxidoreductase; aldehyde reductase (NADPH/NADH); retinal reductase; not balanced as written (CI:-4)
rxn36183 | alcohol dehydrogenase [NAD(P)+] | NADH + (S)-(-)-Citronellal => NAD + 3 H+ + (+)-trans-verbenol | EC 1.1.1.71; MetaCyc ALCOHOL-DEHYDROGENASE-NADP+-RXN; also called alcohol dehydrogenase [NAD(P)]; alcohol:NAD(P)+ oxidoreductase; aldehyde reductase (NADPH/NADH); retinal reductase; not balanced as written (CI:-4)
rxn36184 | alcohol dehydrogenase [NAD(P)+] | NADP + 3 H+ + (-)-ipsdienol <=> NADPH + (S)-(-)-Citronellal | EC 1.1.1.71; MetaCyc ALCOHOL-DEHYDROGENASE-NADP+-RXN; also called alcohol dehydrogenase [NAD(P)]; alcohol:NAD(P)+ oxidoreductase; aldehyde reductase (NADPH/NADH); retinal reductase; not balanced as written (CI:-4)
rxn36185 | alcohol dehydrogenase [NAD(P)+] | NAD + 3 H+ + (-)-ipsdienol <=> NADH + (S)-(-)-Citronellal | EC 1.1.1.71; MetaCyc ALCOHOL-DEHYDROGENASE-NADP+-RXN; also called alcohol dehydrogenase [NAD(P)]; alcohol:NAD(P)+ oxidoreductase; aldehyde reductase (NADPH/NADH); retinal reductase; not balanced as written (CI:-4)
rxn36186 | alcohol dehydrogenase [NAD(P)+] | NADP + 3 H+ + (+)-ipsdienol <=> NADPH + (S)-(-)-Citronellal | EC 1.1.1.71; MetaCyc ALCOHOL-DEHYDROGENASE-NADP+-RXN; also called alcohol dehydrogenase [NAD(P)]; alcohol:NAD(P)+ oxidoreductase; aldehyde reductase (NADPH/NADH); retinal reductase; not balanced as written (CI:-4)
rxn36187 | alcohol dehydrogenase [NAD(P)+] | NAD + 3 H+ + (+)-ipsdienol <=> NADH + (S)-(-)-Citronellal | EC 1.1.1.71; MetaCyc ALCOHOL-DEHYDROGENASE-NADP+-RXN; also called alcohol dehydrogenase [NAD(P)]; alcohol:NAD(P)+ oxidoreductase; aldehyde reductase (NADPH/NADH); retinal reductase; not balanced as written (CI:-4)
rxn36188 | alcohol dehydrogenase [NAD(P)+] | NADP + H+ + (-)-Linalool <=> NADPH + (S)-(-)-Citronellal | EC 1.1.1.71; dG'0 6.5 +/- 0.5 kcal/mol (eQuilibrator); MetaCyc ALCOHOL-DEHYDROGENASE-NADP+-RXN; also called alcohol dehydrogenase [NAD(P)]; alcohol:NAD(P)+ oxidoreductase; aldehyde reductase (NADPH/NADH); retinal reductase; not balanced as written (CI:-2)
rxn36189 | alcohol dehydrogenase [NAD(P)+] | NAD + H+ + (-)-Linalool <=> NADH + (S)-(-)-Citronellal | EC 1.1.1.71; dG'0 6.5 +/- 0.5 kcal/mol (eQuilibrator); MetaCyc ALCOHOL-DEHYDROGENASE-NADP+-RXN; also called alcohol dehydrogenase [NAD(P)]; alcohol:NAD(P)+ oxidoreductase; aldehyde reductase (NADPH/NADH); retinal reductase; not balanced as written (CI:-2)
rxn36190 | alcohol dehydrogenase [NAD(P)+] | NADP + H+ + (+)-Linalool <=> NADPH + (S)-(-)-Citronellal | EC 1.1.1.71; dG'0 6.5 +/- 0.5 kcal/mol (eQuilibrator); MetaCyc ALCOHOL-DEHYDROGENASE-NADP+-RXN; also called alcohol dehydrogenase [NAD(P)]; alcohol:NAD(P)+ oxidoreductase; aldehyde reductase (NADPH/NADH); retinal reductase; not balanced as written (CI:-2)
rxn36191 | alcohol dehydrogenase [NAD(P)+] | NAD + H+ + (+)-Linalool <=> NADH + (S)-(-)-Citronellal | EC 1.1.1.71; dG'0 6.5 +/- 0.5 kcal/mol (eQuilibrator); MetaCyc ALCOHOL-DEHYDROGENASE-NADP+-RXN; also called alcohol dehydrogenase [NAD(P)]; alcohol:NAD(P)+ oxidoreductase; aldehyde reductase (NADPH/NADH); retinal reductase; not balanced as written (CI:-2)
rxn36192 | alcohol dehydrogenase [NAD(P)+] | NADPH + (S)-(-)-Citronellal => NADP + 3 H+ + Neral | EC 1.1.1.71; MetaCyc ALCOHOL-DEHYDROGENASE-NADP+-RXN; also called alcohol dehydrogenase [NAD(P)]; alcohol:NAD(P)+ oxidoreductase; aldehyde reductase (NADPH/NADH); retinal reductase; not balanced as written (CI:-4)
rxn36193 | alcohol dehydrogenase [NAD(P)+] | NADH + (S)-(-)-Citronellal => NAD + 3 H+ + Neral | EC 1.1.1.71; MetaCyc ALCOHOL-DEHYDROGENASE-NADP+-RXN; also called alcohol dehydrogenase [NAD(P)]; alcohol:NAD(P)+ oxidoreductase; aldehyde reductase (NADPH/NADH); retinal reductase; not balanced as written (CI:-4)